PREX2 (Homo sapiens): relations recorded in PhosphoSitePlus

PREX2 has its phosphorylation controlled by PAK1 [PMID 26438819]; PAK2 [PMID 26438819].